EXOSC3: innate immunity interactions
Curated in InnateDB. Organism: Homo sapiens.

AICDA physically associates with EXOSC3 (physical association). anti bait coimmunoprecipitation, B cell, Burkitt lymphoma cell line, PMID 21255825
AICDS physically associates with EXOSC3 (physical association). anti bait coimmunoprecipitation, B cell, Burkitt lymphoma cell line, PMID 21255825